Equation: (1R,4R,5R)-5-hydroxycamphor + NAD(+) = (1R,4R)-bornane-2,5-dione + NADH + H(+)
Left side:
- (1R,4R,5R)-5-hydroxycamphor [(+)-exo-5-hydroxycamphor]: CHEBI:15398; formula C10H16O2, charge 0; SMILES CC1(C)[C@H]2CC(=O)[C@]1(C)C[C@H]2O
- NAD(+) [NAD(1−)]: CHEBI:57540; formula C21H26N7O14P2, charge -1; SMILES NC(=O)c1ccc[n+]([C@@H]2O[C@H](COP(=O)([O-])OP(=O)([O-])OC[C@H]3O[C@@H](n4cnc5c(N)ncnc54)[C@H](O)[C@@H]3O)[C@@H](O)[C@H]2O)c1
Right side:
- (1R,4R)-bornane-2,5-dione [(1R)-bornane-2,5-dione]: CHEBI:15392; formula C10H14O2, charge 0; SMILES CC1(C)[C@H]2CC(=O)[C@]1(C)CC2=O
- NADH [NADH(2−)]: CHEBI:57945; formula C21H27N7O14P2, charge -2; SMILES NC(=O)C1=CN([C@@H]2O[C@H](COP(=O)([O-])OP(=O)([O-])OC[C@H]3O[C@@H](n4cnc5c(N)ncnc54)[C@H](O)[C@@H]3O)[C@@H](O)[C@H]2O)C=CC1
- H(+) [hydron]: CHEBI:15378; formula H, charge 1; SMILES [H+]
Reaction SMILES (left to right): [H][C@]12CC(=O)[C@](C)(C[C@H]1O)C2(C)C.NC(=O)C1=CC=C[N+]([C@@H]2O[C@H](COP(=O)([O-])OP(=O)([O-])OC[C@H]3O[C@@H](N4C=NC5=C4N=CN=C5N)[C@H](O)[C@@H]3O)[C@@H](O)[C@H]2O)=C1>>CC1(C)[C@H]2CC(=O)[C@]1(C)CC2=O.NC(=O)C1=CN([C@@H]2O[C@H](COP(=O)([O-])OP(=O)([O-])OC[C@H]3O[C@@H](N4C=NC5=C4N=CN=C5N)[C@H](O)[C@@H]3O)[C@@H](O)[C@H]2O)C=CC1.[H+]
Status: approved, chemically balanced.

Enzymes curated in Swiss-Prot (1 proteins, 1 organisms):
- Pseudomonas putida (Arthrobacter siderocapsulatus): camD (P09347; experimental; PMID:4351810)

Literature: PMID:2613690, PMID:4351810, PMID:8334169

Enzyme classification: EC 1.1.1.327, 5-exo-hydroxycamphor dehydrogenase
Gene Ontology function: GO:0018452 5-exo-hydroxycamphor dehydrogenase activity
Cross-references: MetaCyc R542-RXN; KEGG R10021
Rhea entry RHEA:32879.
